Acylation: reactions of human microbiome metabolites

Source: MiMeDB, the Microbial Metabolites Database

Reactions (main precursor => main product)
Uridine diphosphate-N-acetylglucosamine => UDP-3-O-(3-Hydroxymyristoyl)-N-acetylglucosamine; enzyme: Acyl-[acyl-carrier-protein]--UDP-N-acetylglucosamine O-acyltransferase; found in 1 microbe, among them Escherichia coli; source PathBank
UDP-3-O-(3-Hydroxytetradecanoyl)-D-glucosamine => UDP-2-N,3-O-bis[(3R)-3-hydroxytetradecanoyl]-α-D-glucosamine; enzyme: UDP-3-O-(3-hydroxymyristoyl)glucosamine N-acyltransferase; found in 1 microbe, among them Escherichia coli; source PathBank
Glycerol 3-phosphate => LPA(18:0/0:0); enzyme: Glycerol-3-phosphate acyltransferase; found in 1 microbe, among them Escherichia coli; source PathBank
LPA(18:0/0:0) => PA(18:0/18:0); enzyme: 1-acyl-sn-glycerol-3-phosphate acyltransferase; found in 1 microbe, among them Escherichia coli; source PathBank
Glycerol 3-phosphate => LPA(18:1(9Z)/0:0); enzyme: Glycerol-3-phosphate acyltransferase; found in 1 microbe, among them Escherichia coli; source PathBank
LPA(18:1(9Z)/0:0) => DG(19:1(9Z)/18:1(9Z)/0:0); enzyme: 1-acyl-sn-glycerol-3-phosphate acyltransferase; found in 1 microbe, among them Escherichia coli; source PathBank
Stearoyl-CoA => DG(19:1(9Z)/18:1(9Z)/0:0); enzyme: 1-acyl-sn-glycerol-3-phosphate acyltransferase; found in 1 microbe, among them Escherichia coli; source PathBank
D-Sedoheptulose 7-phosphate => D-Glycero-D-manno-heptose 7-phosphate; enzyme: Lysophospholipid acyltransferase LPCAT4; found in 1 microbe, among them Escherichia coli; source PathBank
Glycerol 3-phosphate => 1-oleyl-2-lyso-phosphatidate; enzyme: Glycerol-3-phosphate O-acyltransferase 1; found in 1 microbe; source PathBank
oleoyl-CoA => 1-oleoyl-2-lyso-glycerone phosphate; enzyme: Glycerol-3-phosphate O-acyltransferase 1; found in 1 microbe; source PathBank
oleoyl-CoA => PA(18:1(9Z)/18:1(9Z)); enzyme: 1-acyl-sn-glycerol-3-phosphate acyltransferase; found in 1 microbe; source PathBank
palmitoyl-CoA => 1-palmitoylglycerone 3-phosphate; enzyme: Glycerol-3-phosphate O-acyltransferase 1; found in 1 microbe; source PathBank
Palmitic acid => PA(16:0/16:0); enzyme: 1-acyl-sn-glycerol-3-phosphate acyltransferase; found in 1 microbe; source PathBank
LysoPC(16:0/0:0) => PC(16:0/16:0); enzyme: Ale1p acyltransferase; found in 1 microbe; source PathBank
PC(16:1(9Z)/0:0) => PC(16:1(9Z)/16:1(9Z)); enzyme: Ale1p acyltransferase; found in 1 microbe; source PathBank
LysoPC(18:0/0:0) => PC(18:0/18:0); enzyme: Ale1p acyltransferase; found in 1 microbe; source PathBank
PC(18:1(9Z)/0:0) => PC(18:1(9Z)/18:1(9Z)); enzyme: Ale1p acyltransferase; found in 1 microbe; source PathBank
LysoPC(20:4(5Z,8Z,11Z,14Z)) => PC(20:4(5Z,8Z,11Z,14Z)/20:4(5Z,8Z,11Z,14Z)); enzyme: Ale1p acyltransferase; found in 1 microbe; source PathBank
Glycerol 3-phosphate => Coenzyme A; enzyme: Glycerol-3-phosphate acyltransferase; found in 1 microbe, among them Escherichia coli; source PathBank
Glycerol 3-phosphate => LPA(14:0/0:0); enzyme: Glycerol-3-phosphate acyltransferase; found in 1 microbe, among them Escherichia coli; source PathBank
palmitoyl-CoA => PA(14:0/16:0); enzyme: 1-acyl-sn-glycerol-3-phosphate acyltransferase; found in 1 microbe, among them Escherichia coli; source PathBank
LPA(14:0/0:0) => PA(14:0/16:0); enzyme: 1-acyl-sn-glycerol-3-phosphate acyltransferase; found in 1 microbe, among them Escherichia coli; source PathBank
LPA(14:0/0:0) => PA(14:0/16:1(9Z)); enzyme: 1-acyl-sn-glycerol-3-phosphate acyltransferase; found in 1 microbe, among them Escherichia coli; source PathBank
oleoyl-CoA => PA(14:0/18:1(9Z)); enzyme: 1-acyl-sn-glycerol-3-phosphate acyltransferase; found in 1 microbe, among them Escherichia coli; source PathBank
LPA(14:0/0:0) => PA(14:0/18:1(9Z)); enzyme: 1-acyl-sn-glycerol-3-phosphate acyltransferase; found in 1 microbe, among them Escherichia coli; source PathBank
Glycerol 3-phosphate => 1-hexadecanoyl-sn-glycerol 3-phosphate; enzyme: Glycerol-3-phosphate acyltransferase; found in 1 microbe, among them Escherichia coli; source PathBank
Tetradecanoyl-CoA => PA(16:0/14:0); enzyme: 1-acyl-sn-glycerol-3-phosphate acyltransferase; found in 1 microbe, among them Escherichia coli; source PathBank
1-hexadecanoyl-sn-glycerol 3-phosphate => PA(16:0/14:0); enzyme: 1-acyl-sn-glycerol-3-phosphate acyltransferase; found in 1 microbe, among them Escherichia coli; source PathBank
1-hexadecanoyl-sn-glycerol 3-phosphate => PA(16:0/16:0); enzyme: 1-acyl-sn-glycerol-3-phosphate acyltransferase; found in 1 microbe, among them Escherichia coli; source PathBank
1-hexadecanoyl-sn-glycerol 3-phosphate => PA(16:0/16:1(9Z)); enzyme: 1-acyl-sn-glycerol-3-phosphate acyltransferase; found in 1 microbe, among them Escherichia coli; source PathBank
1-hexadecanoyl-sn-glycerol 3-phosphate => PA(16:0/18:1(9Z)); enzyme: 1-acyl-sn-glycerol-3-phosphate acyltransferase; found in 1 microbe, among them Escherichia coli; source PathBank
Glycerol 3-phosphate => LPA(16:1(9Z)/0:0); enzyme: Glycerol-3-phosphate acyltransferase; found in 1 microbe, among them Escherichia coli; source PathBank
Tetradecanoyl-CoA => PA(16:1(9Z)/14:0); enzyme: 1-acyl-sn-glycerol-3-phosphate acyltransferase; found in 1 microbe, among them Escherichia coli; source PathBank
LPA(16:1(9Z)/0:0) => PA(16:1(9Z)/14:0); enzyme: 1-acyl-sn-glycerol-3-phosphate acyltransferase; found in 1 microbe, among them Escherichia coli; source PathBank
palmitoyl-CoA => PA(16:1(9Z)/16:0); enzyme: 1-acyl-sn-glycerol-3-phosphate acyltransferase; found in 1 microbe, among them Escherichia coli; source PathBank
LPA(16:1(9Z)/0:0) => PA(16:1(9Z)/16:0); enzyme: 1-acyl-sn-glycerol-3-phosphate acyltransferase; found in 1 microbe, among them Escherichia coli; source PathBank
Tetradecanoyl-CoA => PA(18:1(9Z)/14:0); enzyme: 1-acyl-sn-glycerol-3-phosphate acyltransferase; found in 1 microbe, among them Escherichia coli; source PathBank
LPA(18:1(9Z)/0:0) => PA(18:1(9Z)/14:0); enzyme: 1-acyl-sn-glycerol-3-phosphate acyltransferase; found in 1 microbe, among them Escherichia coli; source PathBank
LPA(16:1(9Z)/0:0) => PA(16:1(9Z)/16:1(9Z)); enzyme: 1-acyl-sn-glycerol-3-phosphate acyltransferase; found in 1 microbe, among them Escherichia coli; source PathBank
oleoyl-CoA => PA(16:1(9Z)/18:1(9Z)); enzyme: 1-acyl-sn-glycerol-3-phosphate acyltransferase; found in 1 microbe, among them Escherichia coli; source PathBank
LPA(16:1(9Z)/0:0) => PA(16:1(9Z)/18:1(9Z)); enzyme: 1-acyl-sn-glycerol-3-phosphate acyltransferase; found in 1 microbe; source PathBank
LPA(18:1(9Z)/0:0) => PA(18:1(9Z)/16:0); enzyme: 1-acyl-sn-glycerol-3-phosphate acyltransferase; found in 1 microbe, among them Escherichia coli; source PathBank
LPA(18:1(9Z)/0:0) => PA(18:1(9Z)/16:1(9Z)); enzyme: 1-acyl-sn-glycerol-3-phosphate acyltransferase; found in 1 microbe, among them Escherichia coli; source PathBank
LPA(18:1(9Z)/0:0) => PA(18:1(9Z)/18:1(9Z)); enzyme: 1-acyl-sn-glycerol-3-phosphate acyltransferase; found in 1 microbe, among them Escherichia coli; source PathBank
Lauroyl-CoA => PA(16:0/12:0); enzyme: 1-acyl-sn-glycerol-3-phosphate acyltransferase; found in 1 microbe, among them Escherichia coli; source PathBank
decanoyl-CoA => PA(16:1(9Z)/10:0); enzyme: 1-acyl-sn-glycerol-3-phosphate acyltransferase; found in 1 microbe, among them Escherichia coli; source PathBank
Lauroyl-CoA => PA(16:1(9Z)/12:0); enzyme: 1-acyl-sn-glycerol-3-phosphate acyltransferase; found in 1 microbe, among them Escherichia coli; source PathBank
LPA(16:1(9Z)/0:0) => PA(16:1(9Z)/19:0); enzyme: 1-acyl-sn-glycerol-3-phosphate acyltransferase; found in 1 microbe, among them Escherichia coli; source PathBank
Glycerol 3-phosphate => 1-Heptadecanoyl-Glycero-3-Phosphate; enzyme: Glycerol-3-phosphate acyltransferase; found in 1 microbe, among them Escherichia coli; source PathBank
Palmitoleyl-CoA => PA(17:0/16:1(9Z)); enzyme: 1-acyl-sn-glycerol-3-phosphate acyltransferase; found in 1 microbe, among them Escherichia coli; source PathBank
LPA(18:0/0:0) => PA(18:0/10:0); enzyme: 1-acyl-sn-glycerol-3-phosphate acyltransferase; found in 1 microbe, among them Escherichia coli; source PathBank
Lauroyl-CoA => PA(18:0/12:0); enzyme: 1-acyl-sn-glycerol-3-phosphate acyltransferase; found in 1 microbe, among them Escherichia coli; source PathBank
LPA(18:0/0:0) => PA(18:0/12:0); enzyme: 1-acyl-sn-glycerol-3-phosphate acyltransferase; found in 1 microbe, among them Escherichia coli; source PathBank
Glycerol 3-phosphate => LPA(18:1(11Z)/0:0); enzyme: Glycerol-3-phosphate acyltransferase; found in 1 microbe, among them Escherichia coli; source PathBank
decanoyl-CoA => PA(18:1(11Z)/10:0); enzyme: 1-acyl-sn-glycerol-3-phosphate acyltransferase; found in 1 microbe, among them Escherichia coli; source PathBank
Lauroyl-CoA => PA(18:1(11Z)/12:0); enzyme: 1-acyl-sn-glycerol-3-phosphate acyltransferase; found in 1 microbe, among them Escherichia coli; source PathBank
LPA(18:1(11Z)/0:0) => PA(18:1(11Z)/17:0); enzyme: 1-acyl-sn-glycerol-3-phosphate acyltransferase; found in 1 microbe, among them Escherichia coli; source PathBank
LPA(18:1(11Z)/0:0) => PA(18:1(11Z)/19:0); enzyme: 1-acyl-sn-glycerol-3-phosphate acyltransferase; found in 1 microbe, among them Escherichia coli; source PathBank
Glycerol 3-phosphate => 1-Nonadecanoyl-Glycero-3-Phosphate; enzyme: Glycerol-3-phosphate acyltransferase; found in 1 microbe, among them Escherichia coli; source PathBank
Palmitoleyl-CoA => PA(19:0/16:1(9Z)); enzyme: 1-acyl-sn-glycerol-3-phosphate acyltransferase; found in 1 microbe, among them Escherichia coli; source PathBank
1-Nonadecanoyl-Glycero-3-Phosphate => PA(19:0/16:1(9Z)); enzyme: 1-acyl-sn-glycerol-3-phosphate acyltransferase; found in 1 microbe, among them Escherichia coli; source PathBank